MNXR113666: (1'S,5'S)-hydroxyaverantin:NAD+ oxidoreductase

Reaction: NADH (MNXM10) + H(+) (MNXM1) + (S)-5'-oxoaverantin (MNXM8155) = NAD(+) (MNXM8) + (1'S,5'S)-5'-hydroxyaverantin (MNXM9371)
Mass and charge balanced.
Compounds:
- NADH (MNXM10; chebi:57945), C21H27N7O14P2, charge -2, SMILES NC(=O)C1=CN([C@@H]2O[C@H](COP(=O)([O-])OP(=O)([O-])OC[C@H]3O[C@@H](N4C=NC5=C4N=CN=C5N)[C@H](O)[C@@H]3O)[C@@H](O)[C@H]2O)C=CC1
- H(+) (MNXM1; mnx:PROTON), H, charge 1, SMILES [H+]
- (S)-5'-oxoaverantin (MNXM8155; chebi:77933), C20H17O8, charge -1, SMILES CC(=O)CCC[C@H](O)C1=C(O)C=C2C(=O)C3=C(C(=O)C2=C1O)C(O)=CC([O-])=C3
- NAD(+) (MNXM8; chebi:57540), C21H26N7O14P2, charge -1, SMILES NC(=O)C1=CC=C[N+]([C@@H]2O[C@H](COP(=O)([O-])OP(=O)([O-])OC[C@H]3O[C@@H](N4C=NC5=C4N=CN=C5N)[C@H](O)[C@@H]3O)[C@@H](O)[C@H]2O)=C1
- (1'S,5'S)-5'-hydroxyaverantin (MNXM9371; chebi:77900), C20H19O8, charge -1, SMILES C[C@H](O)CCC[C@H](O)C1=C(O)C=C2C(=O)C3=C(C(=O)C2=C1O)C(O)=CC([O-])=C3
EC numbers: 1.1.1.352 (5'-hydroxyaverantin dehydrogenase)

The same reaction in each source database:
- KEGG R10310 ((1'S,5'S)-hydroxyaverantin:NAD+ oxidoreductase): (1'S,5'S)-5'-Hydroxyaverantin + NAD+ <=> 5'-Oxoaverantin + NADH + H+
- MetaCyc RXN-9483: (1'S,5'S)-hydroxyaverantin + NAD+ => H+ + 5'-oxoaverantin + NADH
- Rhea 35475: (1'S,5'S)-5'-hydroxyaverantin + NAD(+) = (S)-5'-oxoaverantin + NADH + H(+)
- ModelSEED rxn25609 (RXN-9483.c; (1'S,5'S)-hydroxyaverantin:NAD+ oxidoreductase): NAD + (1'S,5'S)-hydroxyaverantin = NADH + H+ + 5'-ketoaverantin
